Compound: Ophiopogonone A
KEGG compound C17471

[Properties]
- Formula: C18H14O6
- Exact mass: 326.0790
- Mol weight: 326.30

[Cross-references]
- PubChem: 96023819
